Automatic matches of the figure's words to Homo sapiens gene names (unchecked): TYK2, STAT2, IRF9, TRIM21, ISG15

Caption: Schematic illustration of the immune escape of PRV induced by viral UL41. PRV UL41 inhibits the IFN-β signaling cascade by degrading the mRNA of the proteins in the JAK/STAT pathway, especially Tyk2 and STAT2. Additionally, PRV UL41 can inhibit the expression of the TRIM21 protein. However, TRIM21 can antagonize the effect of UL41 through the K48-ubiquitin-proteasome pathway, thereby decreasing the impact of UL41 on the IFN-β-JAK/STAT pathway. The figure was drawn by Figdraw (www.figdraw.com)
Paper: Pseudorabies Virus UL41 Hijacks IFN Response via JAK/STAT Pathway While Cellular TRIM21 Blocks it Through K48 Ubiquitination. Xue Li, et al. Transbound Emerg Dis. 2025;2025(NA). PMC12672077, F9
Pathway figure: The immune escape of PRV induced by viral UL41
